Organism: Cutibacterium acnes (strain DSM 16379 / KPA171202) (Propionibacterium acnes)

Sub-pathway: L-valine from pyruvate
Step 2 of 4: Ketol-acid reductoisomerase (NADP(+)), gene ilvC (PPA1372), UniProt Q6A7Z2, EC 1.1.1.86
  (2R)-2,3-dihydroxy-3-methylbutanoate + NADP(+) = (2S)-2-acetolactate + NADPH + H(+) [RHEA:22068]
  (2R,3R)-2,3-dihydroxy-3-methylpentanoate + NADP(+) = (S)-2-ethyl-2-hydroxy-3-oxobutanoate + NADPH + H(+) [RHEA:13493]
  Cofactors: Mg(2+)
  Evidence for the pathway: by sequence model

Pathway: L-valine biosynthesis (amino-acid biosynthesis) in Cutibacterium acnes (strain DSM 16379 / KPA171202) (Propionibacterium acnes).
